brorphine
Type: synthetic organic

Targets:
- μ receptor [OPRM1] (agonist; pEC50 8.3; human; PMID 30199635)
- μ receptor [OPRM1] (agonist; pEC50 8.7; human; PMID 37276825)
- μ receptor [Oprm1] (agonist; pKi 7.6; rat; PMID 37276825)